Pathway: L-histidine degradation into L-glutamate
Organism: Pseudomonas putida (strain W619)

Class: Amino-acid degradation

Sub-pathway: N-formimidoyl-L-glutamate from L-histidine
Step 2 of 3: Urocanate hydratase, gene hutU (PputW619_0431), UniProt B1J2Q5, EC 4.2.1.49
  4-imidazolone-5-propanoate = trans-urocanate + H2O [RHEA:13101]
  Cofactors: NAD(+)
  Location: Cytoplasm
  Evidence for the pathway: by sequence model
